A novel computational model of the human ventricular action potential and Ca transient (CellML model, repository ModelEngineering/ExplorerSB)

Publication: PMID 19835882

This CellML model is part of a CellML 1.1 model, this segment contains the 'envelope' stimulus protocol. The units are consistent throughout and it runs in OpenCell to recreate the published results.
ABSTRACT: We have developed a detailed mathematical model for Ca handling and ionic currents in the human ventricular myocyte. Our aims were to: (1) simulate basic excitation-contraction coupling phenomena; (2) use realistic repolarizing K current densities; (3) reach steady-state. The model relies on the framework of the rabbit myocyte model previously developed by our group, with subsarcolemmal and junctional compartments where ion channels sense higher [Ca] vs. bulk cytosol. Ion channels and transporters have been modeled on the basis of the most recent experimental data from human ventricular myocytes. Rapidly and slowly inactivating components of I(to) have been formulated to differentiate between endocardial and epicardial myocytes. Transmural gradients of Ca handling proteins and Na pump were also simulated. The model has been validated against a wide set of experimental data including action potential duration (APD) adaptation and restitution, frequency-dependent increase in Ca transient peak and [Na](i). Interestingly, Na accumulation at fast heart rate is a major determinant of APD shortening, via outward shifts in Na pump and Na-Ca exchange currents. We investigated the effects of blocking K currents on APD and repolarization reserve: I(Ks) block does not affect the former and slightly reduces the latter; I(K1) blockade modestly increases APD and more strongly reduces repolarization reserve; I(Kr) blockers significantly prolong APD, an effect exacerbated as pacing frequency is decreased, in good agreement with experimental results in human myocytes. We conclude that this model provides a useful framework to explore excitation-contraction coupling mechanisms and repolarization abnormalities at the single myocyte level.
The original paper reference is cited below:
A novel computational model of the human ventricular action potential and Ca transient, Eleonora Grandi, Francesco S. Pasqualini, Donald M. Bers, 2010, Journal of Molecular and Cellular Cardiology, volume 48, 112-121. PubMed ID: 19835882

Component Protocol
  values: R_clamp = 0.02 uF per mS
  V_clamp = {30 if rem(time + 1800, 2000) <= 0; otherwise -40}
  I_app = (V_clamp - V_m) / R_clamp